RbsR regulon
Burkholderia pseudomallei K96243, RegPrecise 3

Biological process: Ribose utilization
Effector: Ribose
Regulator family: LacI
Regulator locus tag: BPSL1831
Regulog: RbsR - Burkholderia
Regulator type: Transcription factor
Regulation mode: repressor
Size: 5 genes in 1 operons
Method: comparative genomics reconstruction; positions are relative to the first gene's start codon

Regulated operons:
Operon rbsB-rbsA-rbsC-rbsR-rbsK
  Site: CTGCGCAAACGTTTGCTCGT at -75 (score 6.3)
  rbsB (BPSL1834): Ribose ABC transport system, periplasmic ribose-binding protein RbsB (TC 3.A.1.2.1)
  rbsA (BPSL1833): Ribose ABC transport system, ATP-binding protein RbsA (TC 3.A.1.2.1)
  rbsC (BPSL1832): Ribose ABC transport system, permease protein RbsC (TC 3.A.1.2.1)
  rbsR (BPSL1831): Transcriptional repressor of ribose utilization, LacI family
  rbsK (BPSL1830): Ribokinase (EC 2.7.1.15)
